Organism: Homo sapiens

Receptors in cell-cell communication lists:
1. SGCG (Gamma-sarcoglycan): listed by Cellinker (via LIANA), NicheNet v2
2. TMEM59L (Transmembrane protein 59-like): listed by Cellinker (via LIANA), NicheNet v2

Ligand: PTGFRN
Protein name: Prostaglandin F2 receptor negative regulator